AKAP2: innate immunity interactions
Curated in InnateDB. Organism: Homo sapiens.

- CREB1 interacts with AKAP2 (physical association; AKAP2 dna). chromatin immunoprecipitation array, lymphocyte, chronic myeloid leukemia cell line, PMID 18160048
- PLCG1 interacts with AKAP2 (physical association). peptide array, PMID 17474147